Pathway figure: A proposed model of the mechanism of ERK activation during CVB3 infection
Paper: Coxsackievirus B3 Replication Is Reduced by Inhibition of the Extracellular Signal-Regulated Kinase (ERK) Signaling Pathway. Honglin Luo, et al. J Virol. 2002 Apr;76(7):3365-3373. PMC136021, F7
Possible Homo sapiens genes, matched automatically to the figure's text: HRAS, KRAS, NRAS, RAF1, MAPK1, MAP2K1, MAPK3

Caption: A proposed model of the mechanism of ERK activation during CVB3 infection. CVB3 binds with its receptor and initiates early transient ERK phosphorylation. Virus replication mediates RasGAP cleavage, which triggers late-phase ERK phosphorylation. Subsequently, there is a positive feedback to augment ERK activation and viral replication.
